Organism: Akkermansia muciniphila (strain ATCC BAA-835 / DSM 22959 / JCM 33894 / BCRC 81048 / CCUG 64013 / CIP 107961 / Muc)

Sub-pathway: sulfite from sulfate
Step 1 of 3: Sulfate adenylyltransferase subunit 2, gene cysD (Amuc_1299), UniProt B2URN8, EC 2.7.7.4
  sulfate + ATP + H(+) = adenosine 5'-phosphosulfate + diphosphate [RHEA:18133]
  Function: With CysN forms the ATP sulfurylase (ATPS) that catalyzes the adenylation of sulfate producing adenosine 5'-phosphosulfate (APS) and diphosphate, the first enzymatic step in sulfur assimilation pathway. APS synthesis involves the formation of a high-energy phosphoric-sulfuric acid anhydride bond driven by GTP hydrolysis by CysN coupled to ATP hydrolysis by CysD.
  Evidence for the pathway: by sequence model

Pathway: hydrogen sulfide biosynthesis (sulfur metabolism) in Akkermansia muciniphila (strain ATCC BAA-835 / DSM 22959 / JCM 33894 / BCRC 81048 / CCUG 64013 / CIP 107961 / Muc).
